vibrioferrin synthase
KEGG ortholog K28707
Symbol: pvsB
EC: 6.3.2.-

## Pathways
Biosynthesis of various siderophores (map00975)
Metabolic pathways (map01100)
Biosynthesis of secondary metabolites (map01110)

## Modules
Vibrioferrin biosynthesis, serine + citrate => vibrioferrin (M01059)
